PP2A-RSA-1 phosphatase complex
Organism: Caenorhabditis elegans
Complex Portal accession: CPX-1361

Serine/threonine phosphatase complex which, when present in the larger RSA centrosome-targeting complex (CPX-1357) is required for the regulation of microtubule outgrowth from centrosomes and also for mitotic spindle assembly by ensuring the stability of kinetochore microtubules. The complex is localized to the centrosome. In particular, the regulatory subunit rsa-1 recruits the core holoenzyme to the centrosome.

Properties: The complex consists of a common heterodimeric core enzyme, composed of catalytic subunit let-92 (serine/threonine protein phosphatase), and constant regulatory subunit paa-1, that associates with a variety of regulatory subunits which confer distinct properties to the holoenzyme. In this complex the core holoenzyme interacts with the regulatory subunit rsa-1.

Gene Ontology: mitotic spindle organization (GO:0007052); protein phosphatase type 2A complex (GO:0000159); phosphoprotein phosphatase activity (GO:0004721); centrosome (GO:0005813)

Components:
manganese(2+) (CHEBI:29035)
let-92 (Serine/threonine-protein phosphatase 2A catalytic subunit, UniProt G5EGK8)
rsa-1 (Serine/threonine-protein phosphatase 2A regulatory subunit rsa-1, UniProt O02217)
paa-1 (Probable serine/threonine-protein phosphatase PP2A regulatory subunit, UniProt Q09543)

EC: 3.1.3.16
Evidence: biological system reconstruction evidence based on inference from background scientific knowledge used in manual assertion (ECO:0005547)
References: PMID 23336080